HMGB3P22 (Homo sapiens): relations recorded in Comparative Toxicogenomics Database

HMGB3P22 is affected by propanal [PMID 26079696]; silicon dioxide [PMID 25895662].